MNXR200454: reaction in the MetaNetX namespace

Reaction: CMP (MNXM1103302) + LS-tetrasaccharide c (MNXM1560094) + H(+) (MNXM1) = CMP-N-acetyl-beta-neuraminate (MNXM1103953) + beta-D-Gal-(1->4)-beta-D-GlcNAc-(1->3)-beta-D-Gal-(1->4)-D-Glc (MNXM1107692)
Mass and charge balanced.
Compounds:
- CMP (MNXM1103302; chebi:60377), C9H12N3O8P, charge -2, SMILES NC1=NC(=O)N([C@@H]2O[C@H](COP(=O)([O-])[O-])[C@@H](O)[C@H]2O)C=C1
- LS-tetrasaccharide c (MNXM1560094; metacycM:CPD-26519), C37H61N2O29, charge -1, SMILES CC(=O)N[C@H]1[C@H](O[C@H]2[C@@H](O)[C@@H](CO)O[C@@H](O[C@H]3[C@H](O)[C@@H](O)C(O)O[C@@H]3CO)[C@@H]2O)O[C@H](CO)[C@@H](O[C@@H]2O[C@H](CO[C@@]3(C(=O)[O-])C[C@H](O)[C@@H](NC(C)=O)[C@H]([C@H](O)[C@H](O)CO)O3)[C@H](O)[C@H](O)[C@H]2O)[C@@H]1O
- H(+) (MNXM1; mnx:PROTON), H, charge 1, SMILES [H+]
- CMP-N-acetyl-beta-neuraminate (MNXM1103953; chebi:57812), C20H29N4O16P, charge -2, SMILES CC(=O)N[C@H]1[C@H]([C@H](O)[C@H](O)CO)O[C@](OP(=O)([O-])OC[C@H]2O[C@@H](N3C=CC(N)=NC3=O)[C@H](O)[C@@H]2O)(C(=O)[O-])C[C@@H]1O
- beta-D-Gal-(1->4)-beta-D-GlcNAc-(1->3)-beta-D-Gal-(1->4)-D-Glc (MNXM1107692; chebi:60239), C26H45NO21, charge 0, SMILES CC(=O)N[C@H]1[C@H](O[C@H]2[C@@H](O)[C@@H](CO)O[C@@H](O[C@H]3[C@H](O)[C@@H](O)C(O)O[C@@H]3CO)[C@@H]2O)O[C@H](CO)[C@@H](O[C@@H]2O[C@H](CO)[C@H](O)[C@H](O)[C@H]2O)[C@@H]1O
EC numbers: 2.4.1

The same reaction in each source database:
- MetaCyc RXN-23990: CMP-N-acetyl-beta-neuraminate + lacto-N-neotetraose => LS-tetrasaccharide c + CMP + H+
